Pathway: glycolysis
Organism: Bradyrhizobium diazoefficiens (strain JCM 10833 / BCRC 13528 / IAM 13628 / NBRC 14792 / USDA 110)

Class: Carbohydrate degradation

Sub-pathway: D-glyceraldehyde 3-phosphate from glycerone phosphate
Step 1 of 1: Triosephosphate isomerase, gene tpiA (bll4807), UniProt Q89KU3, EC 5.3.1.1
  D-glyceraldehyde 3-phosphate = dihydroxyacetone phosphate [RHEA:18585]
  Location: Cytoplasm
  Evidence for the pathway: by sequence model

Sub-pathway: pyruvate from D-glyceraldehyde 3-phosphate
Step 2 of 5: Phosphoglycerate kinase, gene pgk (bll1522), UniProt Q89U95, EC 2.7.2.3
  (2R)-3-phosphoglycerate + ATP = (2R)-3-phospho-glyceroyl phosphate + ADP [RHEA:14801]
  Location: Cytoplasm
  Evidence for the pathway: by sequence model
Step 3 of 5: 2,3-bisphosphoglycerate-dependent phosphoglycerate mutase, gene gpmA (blr0686), UniProt Q89WK1, EC 5.4.2.11
  (2R)-2-phosphoglycerate = (2R)-3-phosphoglycerate [RHEA:15901]
  Function: Catalyzes the interconversion of 2-phosphoglycerate and 3-phosphoglycerate.
  Evidence for the pathway: by sequence model
Step 4 of 5: Enolase, gene eno (bll4794), UniProt Q89KV6, EC 4.2.1.11
  (2R)-2-phosphoglycerate = phosphoenolpyruvate + H2O [RHEA:10164]
  Cofactors: Mg(2+)
  Location: Cytoplasm. Secreted. Cell surface
  Evidence for the pathway: by sequence model
